UMP biosynthesis via de novo pathway in Micrococcus luteus (strain ATCC 4698 / DSM 20030 / JCM 1464 / CCM 169 / CCUG 5858 / IAM 1056 / NBRC 3333 / NCIMB 9278 / NCTC 2665 / VKM Ac-2230) (Micrococcus lysodeikticus)

Class: Pyrimidine metabolism

Sub-pathway: (S)-dihydroorotate from bicarbonate
Step 1 of 3: Carbamoyl phosphate synthase large chain, gene carB (Mlut_12580), UniProt C5CCF1, EC 6.3.4.16, 6.3.5.5
  hydrogencarbonate + L-glutamine + 2 ATP + H2O = carbamoyl phosphate + L-glutamate + 2 ADP + phosphate + 2 H(+) [RHEA:18633]
  hydrogencarbonate + NH4(+) + 2 ATP = carbamoyl phosphate + 2 ADP + phosphate + 2 H(+) [RHEA:18029]
  Cofactors: Mg(2+), Mn(2+)
  Function: Large subunit of the glutamine-dependent carbamoyl phosphate synthetase (CPSase). CPSase catalyzes the formation of carbamoyl phosphate from the ammonia moiety of glutamine, carbonate, and phosphate donated by ATP, constituting the first step of 2 biosynthetic pathways, one leading to arginine and/or urea and the other to pyrimidine nucleotides. The large subunit (synthetase) binds the substrates ammonia (free or transferred from glutamine from the small subunit), hydrogencarbonate and ATP and carries out an ATP-coupled ligase reaction, activating hydrogencarbonate by forming carboxy phosphate which reacts with ammonia to form carbamoyl phosphate.
  Evidence for the pathway: by sequence model
Step 2 of 3: Aspartate carbamoyltransferase catalytic subunit, gene pyrB (Mlut_12620), UniProt C5CCF5, EC 2.1.3.2
  carbamoyl phosphate + L-aspartate = N-carbamoyl-L-aspartate + phosphate + H(+) [RHEA:20013]
  Evidence for the pathway: by sequence model
